Reactions recorded in BMDB (Bos taurus)

DG(i-19:0/i-21:0/0:0) + Tridecanoyl-CoA => TG(i-19:0/i-21:0/13:0) + Coenzyme A; enzyme: diacylglycerol o-acyltransferase 1
DG(i-19:0/i-21:0/0:0) + Palmityl-CoA => TG(i-19:0/i-21:0/16:0) + Coenzyme A; enzyme: diacylglycerol o-acyltransferase 1
DG(i-19:0/i-21:0/0:0) + Heptadecanoyl CoA => TG(i-19:0/i-21:0/17:0) + Coenzyme A; enzyme: diacylglycerol o-acyltransferase 1
DG(i-19:0/i-21:0/0:0) + Stearoyl-CoA => TG(i-19:0/i-21:0/18:0) + Coenzyme A; enzyme: diacylglycerol o-acyltransferase 1
DG(i-19:0/i-22:0/0:0) + Lauroyl-CoA => TG(i-19:0/i-22:0/12:0) + Coenzyme A; enzyme: diacylglycerol o-acyltransferase 1
DG(i-19:0/i-22:0/0:0) + Tridecanoyl-CoA => TG(i-19:0/i-22:0/13:0) + Coenzyme A; enzyme: diacylglycerol o-acyltransferase 1
DG(i-19:0/i-22:0/0:0) + Palmityl-CoA => TG(i-19:0/i-22:0/16:0) + Coenzyme A; enzyme: diacylglycerol o-acyltransferase 1
DG(i-19:0/i-22:0/0:0) + Heptadecanoyl CoA => TG(i-19:0/i-22:0/17:0) + Coenzyme A; enzyme: diacylglycerol o-acyltransferase 1
DG(i-19:0/i-22:0/0:0) + Stearoyl-CoA => TG(i-19:0/i-22:0/18:0) + Coenzyme A; enzyme: diacylglycerol o-acyltransferase 1
DG(i-19:0/i-24:0/0:0) + Lauroyl-CoA => TG(i-19:0/i-24:0/12:0) + Coenzyme A; enzyme: diacylglycerol o-acyltransferase 1
DG(i-19:0/i-24:0/0:0) + Tridecanoyl-CoA => TG(i-19:0/i-24:0/13:0) + Coenzyme A; enzyme: diacylglycerol o-acyltransferase 1
DG(i-19:0/i-24:0/0:0) + Palmityl-CoA => TG(i-19:0/i-24:0/16:0) + Coenzyme A; enzyme: diacylglycerol o-acyltransferase 1
DG(i-19:0/i-24:0/0:0) + Heptadecanoyl CoA => TG(i-19:0/i-24:0/17:0) + Coenzyme A; enzyme: diacylglycerol o-acyltransferase 1
DG(i-19:0/i-24:0/0:0) + Stearoyl-CoA => TG(i-19:0/i-24:0/18:0) + Coenzyme A; enzyme: diacylglycerol o-acyltransferase 1
DG(i-20:0/12:0/0:0) + Lauroyl-CoA => TG(i-20:0/12:0/12:0) + Coenzyme A; enzyme: diacylglycerol o-acyltransferase 1
DG(i-20:0/12:0/0:0) + Tridecanoyl-CoA => TG(i-20:0/12:0/13:0) + Coenzyme A; enzyme: diacylglycerol o-acyltransferase 1
DG(i-20:0/12:0/0:0) + Palmityl-CoA => TG(i-20:0/12:0/16:0) + Coenzyme A; enzyme: diacylglycerol o-acyltransferase 1
DG(i-20:0/12:0/0:0) + Heptadecanoyl CoA => TG(i-20:0/12:0/17:0) + Coenzyme A; enzyme: diacylglycerol o-acyltransferase 1
DG(i-20:0/12:0/0:0) + Stearoyl-CoA => TG(i-20:0/12:0/18:0) + Coenzyme A; enzyme: diacylglycerol o-acyltransferase 1
DG(i-20:0/13:0/0:0) + Tridecanoyl-CoA => TG(i-20:0/13:0/13:0) + Coenzyme A; enzyme: diacylglycerol o-acyltransferase 1
DG(i-20:0/13:0/0:0) + Palmityl-CoA => TG(i-20:0/13:0/16:0) + Coenzyme A; enzyme: diacylglycerol o-acyltransferase 1
DG(i-20:0/13:0/0:0) + Heptadecanoyl CoA => TG(i-20:0/13:0/17:0) + Coenzyme A; enzyme: diacylglycerol o-acyltransferase 1
DG(i-20:0/13:0/0:0) + Stearoyl-CoA => TG(i-20:0/13:0/18:0) + Coenzyme A; enzyme: diacylglycerol o-acyltransferase 1
DG(i-20:0/14:0/0:0) + Palmityl-CoA => TG(i-20:0/14:0/16:0) + Coenzyme A; enzyme: diacylglycerol o-acyltransferase 1
DG(i-20:0/14:0/0:0) + Heptadecanoyl CoA => TG(i-20:0/14:0/17:0) + Coenzyme A; enzyme: diacylglycerol o-acyltransferase 1
DG(i-20:0/14:0/0:0) + Stearoyl-CoA => TG(i-20:0/14:0/18:0) + Coenzyme A; enzyme: diacylglycerol o-acyltransferase 1
DG(i-20:0/15:0/0:0) + Palmityl-CoA => TG(i-20:0/15:0/16:0) + Coenzyme A; enzyme: diacylglycerol o-acyltransferase 1
DG(i-20:0/15:0/0:0) + Heptadecanoyl CoA => TG(i-20:0/15:0/17:0) + Coenzyme A; enzyme: diacylglycerol o-acyltransferase 1
DG(i-20:0/15:0/0:0) + Stearoyl-CoA => TG(i-20:0/15:0/18:0) + Coenzyme A; enzyme: diacylglycerol o-acyltransferase 1
DG(i-20:0/16:0/0:0) + Palmityl-CoA => TG(i-20:0/16:0/16:0) + Coenzyme A; enzyme: diacylglycerol o-acyltransferase 1
DG(i-20:0/16:0/0:0) + Heptadecanoyl CoA => TG(i-20:0/16:0/17:0) + Coenzyme A; enzyme: diacylglycerol o-acyltransferase 1
DG(i-20:0/16:0/0:0) + Stearoyl-CoA => TG(i-20:0/16:0/18:0) + Coenzyme A; enzyme: diacylglycerol o-acyltransferase 1
DG(i-20:0/17:0/0:0) + Heptadecanoyl CoA => TG(i-20:0/17:0/17:0) + Coenzyme A; enzyme: diacylglycerol o-acyltransferase 1
DG(i-20:0/17:0/0:0) + Stearoyl-CoA => TG(i-20:0/17:0/18:0) + Coenzyme A; enzyme: diacylglycerol o-acyltransferase 1
DG(i-20:0/18:0/0:0) + Stearoyl-CoA => TG(i-20:0/18:0/18:0) + Coenzyme A; enzyme: diacylglycerol o-acyltransferase 1
DG(i-20:0/i-20:0/0:0) + Lauroyl-CoA => TG(i-20:0/i-20:0/12:0) + Coenzyme A; enzyme: diacylglycerol o-acyltransferase 1
DG(i-20:0/i-20:0/0:0) + Tridecanoyl-CoA => TG(i-20:0/i-20:0/13:0) + Coenzyme A; enzyme: diacylglycerol o-acyltransferase 1
DG(i-20:0/i-20:0/0:0) + Palmityl-CoA => TG(i-20:0/i-20:0/16:0) + Coenzyme A; enzyme: diacylglycerol o-acyltransferase 1
DG(i-20:0/i-20:0/0:0) + Heptadecanoyl CoA => TG(i-20:0/i-20:0/17:0) + Coenzyme A; enzyme: diacylglycerol o-acyltransferase 1
DG(i-20:0/i-20:0/0:0) + Stearoyl-CoA => TG(i-20:0/i-20:0/18:0) + Coenzyme A; enzyme: diacylglycerol o-acyltransferase 1
DG(i-21:0/12:0/0:0) + Lauroyl-CoA => TG(i-21:0/12:0/12:0) + Coenzyme A; enzyme: diacylglycerol o-acyltransferase 1
DG(i-21:0/12:0/0:0) + Tridecanoyl-CoA => TG(i-21:0/12:0/13:0) + Coenzyme A; enzyme: diacylglycerol o-acyltransferase 1
DG(i-21:0/12:0/0:0) + Palmityl-CoA => TG(i-21:0/12:0/16:0) + Coenzyme A; enzyme: diacylglycerol o-acyltransferase 1
DG(i-21:0/12:0/0:0) + Heptadecanoyl CoA => TG(i-21:0/12:0/17:0) + Coenzyme A; enzyme: diacylglycerol o-acyltransferase 1
DG(i-21:0/12:0/0:0) + Stearoyl-CoA => TG(i-21:0/12:0/18:0) + Coenzyme A; enzyme: diacylglycerol o-acyltransferase 1
DG(i-21:0/13:0/0:0) + Tridecanoyl-CoA => TG(i-21:0/13:0/13:0) + Coenzyme A; enzyme: diacylglycerol o-acyltransferase 1
DG(i-21:0/13:0/0:0) + Palmityl-CoA => TG(i-21:0/13:0/16:0) + Coenzyme A; enzyme: diacylglycerol o-acyltransferase 1
DG(i-21:0/13:0/0:0) + Heptadecanoyl CoA => TG(i-21:0/13:0/17:0) + Coenzyme A; enzyme: diacylglycerol o-acyltransferase 1
DG(i-21:0/13:0/0:0) + Stearoyl-CoA => TG(i-21:0/13:0/18:0) + Coenzyme A; enzyme: diacylglycerol o-acyltransferase 1
DG(i-21:0/14:0/0:0) + Palmityl-CoA => TG(i-21:0/14:0/16:0) + Coenzyme A; enzyme: diacylglycerol o-acyltransferase 1
DG(i-21:0/14:0/0:0) + Heptadecanoyl CoA => TG(i-21:0/14:0/17:0) + Coenzyme A; enzyme: diacylglycerol o-acyltransferase 1
DG(i-21:0/14:0/0:0) + Stearoyl-CoA => TG(i-21:0/14:0/18:0) + Coenzyme A; enzyme: diacylglycerol o-acyltransferase 1
DG(i-21:0/15:0/0:0) + Palmityl-CoA => TG(i-21:0/15:0/16:0) + Coenzyme A; enzyme: diacylglycerol o-acyltransferase 1
DG(i-21:0/15:0/0:0) + Heptadecanoyl CoA => TG(i-21:0/15:0/17:0) + Coenzyme A; enzyme: diacylglycerol o-acyltransferase 1
DG(i-21:0/15:0/0:0) + Stearoyl-CoA => TG(i-21:0/15:0/18:0) + Coenzyme A; enzyme: diacylglycerol o-acyltransferase 1
DG(i-21:0/16:0/0:0) + Palmityl-CoA => TG(i-21:0/16:0/16:0) + Coenzyme A; enzyme: diacylglycerol o-acyltransferase 1
DG(i-21:0/16:0/0:0) + Heptadecanoyl CoA => TG(i-21:0/16:0/17:0) + Coenzyme A; enzyme: diacylglycerol o-acyltransferase 1
DG(i-21:0/16:0/0:0) + Stearoyl-CoA => TG(i-21:0/16:0/18:0) + Coenzyme A; enzyme: diacylglycerol o-acyltransferase 1
DG(i-21:0/17:0/0:0) + Heptadecanoyl CoA => TG(i-21:0/17:0/17:0) + Coenzyme A; enzyme: diacylglycerol o-acyltransferase 1
DG(i-21:0/17:0/0:0) + Stearoyl-CoA => TG(i-21:0/17:0/18:0) + Coenzyme A; enzyme: diacylglycerol o-acyltransferase 1